MNXR159300: 2-lysophosphatidylcholine O-acyl transferase (18:1(9Z)/20:4(5Z,8Z,11Z,14Z))

Reaction: 1-18:1(9Z)-2-lysophosphatidylcholine (MNXM1091652) + (5Z,8Z,11Z,14Z)-eicosatetraenoyl-CoA (MNXM1104493) = Phosphatidylcholine(18:1(9Z)/20:4(5Z,8Z,11Z,14Z)) (MNXM1093772) + CoA (MNXM727276)
Not balanced or not checked.

The same reaction in each source database:
- BiGG LPCAT_OLE_ARA_sn2_c (2-lysophosphatidylcholine O-acyl transferase (18:1(9Z)/20:4(5Z,8Z,11Z,14Z))): Coenzyme A + Phosphatidylcholine(18:1(9Z)/20:4(5Z,8Z,11Z,14Z)) = C20:4-CoA + 1-18:1(9Z)-2-lysophosphatidylcholine
